FBXL7: pathway-derived functional interactions
Reactome functional interaction network. Organism: Homo sapiens.

FBXL7 acts on [catalysis, same complex, shared input] UBE2A.
FBXL7 acts on and is acted on by [catalysis, same complex, shared input] CCDC22, COMMD1, CUL1, DCUN1D3, RBX1, RPS27A, SKP1, UBA52, UBB, UBC.
FBXL7 acts on and is acted on by [catalysis, shared input] BTRC, CCNF, DTX3L, FBXL12, FBXL13, FBXL14, FBXL15, FBXL16, FBXL18, FBXL19, FBXL20, FBXL21P, FBXL22, FBXL3, FBXL4, FBXL5, FBXL8, FBXO10, FBXO11, FBXO15, FBXO17, FBXO2, FBXO21, FBXO22, FBXO27, FBXO30, FBXO31, FBXO32, FBXO4, FBXO40, FBXO41, FBXO44, FBXO6, FBXO7, FBXO9, FBXW10, FBXW11, FBXW12, FBXW2, FBXW4, FBXW5, FBXW7, FBXW8, FBXW9, HECTD2, HERC5, HERC6, HUWE1, LMO7, LONRF1, MIB2, MYLIP, NEDD4L, RBBP6, RBCK1, RLIM, RNF114, RNF115, RNF144B, RNF19A, RNF19B, RNF213, RNF217, SIAH1, SIAH2, SKP2, SMURF2, SPSB1, TRIM21, TRIM36, TRIM69, TRIP12, UBR2, UNKL, WSB1, ZNRF1, ZNRF2.
FBXL7 is acted on by [catalysis, inhibition, same complex, shared input] DCUN1D1, NEDD8, UBE2M.
FBXL7 is acted on by [catalysis] ADRM1, COPS2, COPS3, COPS4, COPS5, COPS6, COPS7A, COPS7B, COPS8, GPS1, PSMA1, PSMA2, PSMA3, PSMA4, PSMA5, PSMA6, PSMA7, PSMB1, PSMB2, PSMB3, PSMB4, PSMB5, PSMB6, PSMB7, PSMC1, PSMC2, PSMC3, PSMC4, PSMC5, PSMC6, PSMD1, PSMD11, PSMD12, PSMD13, PSMD14, PSMD2, PSMD3, PSMD6, PSMD7, PSMD8, SEM1.
FBXL7 is functionally linked, without direction, to [same complex, shared input] AURKA, CAND1.